# D-Sorbitol
KEGG compound C00794
Also called: D-Glucitol; L-Gulitol; Sorbitol

Properties
Formula: C6H14O6
Exact mass: 182.0790
Mol weight: 182.17

Reactions
D-Fructose + D-Glucose <=> D-Glucono-1,5-lactone + D-Sorbitol (R00874, EC 1.1.99.28)
D-Sorbitol + NAD+ <=> D-Fructose + NADH + H+ (R00875, EC 1.1.1.14, 1.1.1.15)
D-Sorbitol + Acceptor <=> L-Sorbose + Reduced acceptor (R01697, EC 1.1.99.21)
D-Sorbitol + NADP+ <=> alpha-D-Glucose + NADPH + H+ (R01787, EC 1.1.1.21)
ATP + D-Sorbitol <=> ADP + Sorbitol 6-phosphate (R02865, EC 2.7.1.1)
Sorbitol 6-phosphate + H2O <=> D-Sorbitol + Orthophosphate (R02866, EC 3.1.3.50)
ITP + D-Sorbitol <=> IDP + Sorbitol 6-phosphate (R02867, EC 2.7.1.1)
dATP + D-Sorbitol <=> dADP + Sorbitol 6-phosphate (R02868, EC 2.7.1.1)
D-Sorbitol + FAD <=> FADH2 + L-Sorbose (R02925, EC 1.1.99.21)
Melibiitol + H2O <=> D-Sorbitol + D-Galactose (R02926, EC 3.2.1.22)
Protein N(pi)-phospho-L-histidine + D-Sorbitol <=> Protein histidine + Sorbitol 6-phosphate (R05820, EC 2.7.1.198)
D-Sorbitol + NADP+ <=> L-Sorbose + NADPH + H+ (R07346, EC 1.1.1.289)
D-Sorbitol + Oxygen <=> alpha-D-Glucose + Hydrogen peroxide (R11620, EC 1.1.3.41)

Pathways
Fructose and mannose metabolism (map00051)
Galactose metabolism (map00052)
Metabolic pathways (map01100)
ABC transporters (map02010)
Phosphotransferase system (PTS) (map02060)
Diabetic cardiomyopathy (map05415)

Classification
Compounds with biological roles > Carbohydrates > Monosaccharides > Sugar alcohols

Comment
Same as: D00096

Cross-references
CAS: 50-70-4
PubChem: 4052
ChEBI: 17924
KNApSAcK: C00001173
PDB-CCD: SOR[PDBj]
J-GLOBAL: J2.299C
